iLJ478: Glycerophospholipid Metabolism
Organism: Thermotoga maritima MSB8
2 reactions and 1 gene.

- Sn-Glycero-3-phosphocholine + H2O → Choline + Glycerol 3-phosphate + H+ in the cytosol. Glycerophosphodiester phosphodiesterase (Glycerophosphocholine) (EC 3.1.4.46, 3.1.4.2), encoded by TM1621. Rhea 16061, 16063; KEGG R01030; MetaNetX MNXR100410.
- Sn-Glycero-3-phosphoethanolamine + H2O → Ethanolamine + Glycerol 3-phosphate + H+ in the cytosol. Glycerophosphodiester phosphodiesterase (Glycerophosphoethanolamine) (EC 3.1.4.46, 3.1.4.2), encoded by TM1621. Rhea 29320, 29322; KEGG R01470; MetaNetX MNXR100411.